Organism: Arabidopsis thaliana

Ligands in cell-cell communication lists:
1. PAP3 (Purple acid phosphatase 3): listed by PlantPhoneDB; from IntAct; from BIOGRID

Receptor: LHT2
Protein name: Lysine histidine transporter 2